MNXR132599: reaction in the MetaNetX namespace

Reaction: Enzyme-ligand complex (MNXM162296) = Ferredoxin-NADP(H) reductase (MNXM162836) + ATPribose (MNXM167142)
Not balanced or not checked.

The same reaction in each source database:
- SABIO-RK 14071: ATPribose + Ferredoxin-NADP(H) reductase = Enzyme-ligand complex
